The kynurenine pathway of tryptophan metabolism produces neuroprotective as well as neurotoxic metabolites that can influence MS pathology
Current Evidence for a Role of the Kynurenine Pathway of Tryptophan Metabolism in Multiple Sclerosis. Michael D. Lovelace, et al. Front Immunol. 2016;7:246. PMC4972824, F1

The kynurenine pathway of tryptophan metabolism produces neuroprotective as well as neurotoxic metabolites that can influence MS pathology. Neurotoxic metabolites are circled in red, and neuroprotective metabolites in green. Tryptophan (blue box) may be metabolized to serotonin and melatonin in multi-step sequential reactions, or alternatively is metabolized via the KP. This reaction is inhibited by 1-methyl tryptophan (1-MT) or berberine. Kynurenine (purple box) is the initial rate-limiting KP product of tryptophan metabolism by the enzymes indoleamine-2,3-dioxygenase (IDO-1) and tryptophan dioxygenase (orange box). Kynurenine is then converted via kynurenine aminotransferases (KATI/II/III) to kynurenic acid, a neuroprotective molecule as it antagonizes glutamate receptor-induced neurotoxicity. 3-hydroxykynurenine is produced by further metabolism of kynurenine, for which evidence is accumulating of its neurotoxic capability. This reaction is inhibited by Ro61-8048 or nicotinylalanine. Leflunomide (Avara®) is an immunosuppressive and anti-inflammatory drug. Teriflunomide is the active metabolite of leflunomide. These kynurenine analogs are effective in reducing active lesions in both rodent models and in a phase II clinical trial (). Kynureninase catalyzes the conversion of 3-hydroxykynurenine to 3-hydroxyanthranilic acid. Tranilast is a synthetic anthracillic acid derivative drug with anti-inflammatory action (). Sequential conversion to 2-amino-3-carboxymuconate-semialdehyde is the penultimate step leading to enzymatic production of (neuroprotective) picolinic acid, and the (non-enzymatic) production of the well-known neurotoxic compound quinolinic acid (QUIN). Further conversion of QUIN to the essential cofactor NAD+ is catalyzed by quinolinate phosphoribosyltransferase (QPRT). Dashed boxes indicate synthetic compounds, some of which are in drug development, that are derivatives of the KP metabolite described above.
